iRC1080: Galactose metabolism
Organism: Chlamydomonas reinhardtii
21 reactions and 14 genes.

- UDPglucose <=> UDPgalactose in the cytosol. UDPglucose 4-epimerase (EC 5.1.3.2), encoded by CRv4_Au5_s9_g15492_t1.
- Myo-Inositol + UDPgalactose => 1 alpha D Galactosyl myo inositol + H+ + UDP in the cytosol. Inositol 3-alpha-galactosyltransferase (EC 2.4.1.123), encoded by CRv4_Au5_s10_g101_t1.
- 1 alpha D Galactosyl myo inositol + Sucrose => Myo-Inositol + Raffinose in the cytosol. 1-alpha-D-Galactosyl-myo-inositol:sucrose (EC 2.4.1.82), no gene assigned.
- Epimelibiose C12H22O11 + H2O => D-Galactose + D-Mannose in the chloroplast. Epimelibiose galactohydrolase (EC 3.2.1.22), encoded by CRv4_Au5_s1_g1496_t1.
- ATP + D-Galactose => ADP + Alpha-D-Galactose 1-phosphate + H+ in the chloroplast. Galactokinase, chloroplast (EC 2.7.1.6), encoded by CRv4_Au5_s2_g8952_t1.
- ATP + D-Galactose => ADP + Alpha-D-Galactose 1-phosphate + H+ in the cytosol. Galactokinase (EC 2.7.1.6), encoded by CRv4_Au5_s17_g7691_t1 or CRv4_Au5_s2_g8952_t1.
- D-Galactose + H2O + O2 => D-Galactonate + Hydrogen peroxide + H+ in the nucleus. Galactose oxidase (EC 1.1.3.9), encoded by CRv4_Au5_s13_g5073_t1.
- Galactosylglycerol C9H18O8 + H2O => D-Galactose + Glycerol in the chloroplast. Galactosylglycerol galactohydrolase (EC 3.2.1.22), encoded by CRv4_Au5_s1_g1496_t1.
- H2O + Lactose C12H22O11 => Alpha-D-glucose + D-Galactose in the chloroplast. Lactose galactohydrolase (EC 3.2.1.23, 3.2.1.108), encoded by CRv4_Au5_s2_g9145_t1 or CRv4_Au5_s2_g9146_t1 or CRv4_Au5_s2_g9195_t1 or CRv4_Au5_s8_g15051_t1.
- H2O + Melibiitol C12H24O11 => D-Galactose + D-Sorbitol in the chloroplast. Melibiitol galactohydrolase (EC 3.2.1.22), encoded by CRv4_Au5_s1_g1496_t1.
- 1 alpha D Galactosyl myo inositol + H2O => D-Galactose + Myo-Inositol in the chloroplast. 3-O-alpha-D-Galactosyl-1D-myo-inositol galactohydrolase (EC 3.2.1.22), encoded by CRv4_Au5_s1_g1496_t1.
- H2O + Raffinose => Beta-D-fructose + Melibiose C12H22O11 in the chloroplast. Raffinose fructohydrolase, encoded by CRv4_Au5_s12_g2840_t1.
- H2O + Melibiose C12H22O11 => Alpha-D-glucose + D-Galactose in the chloroplast. Melibiose galactohydrolase (glc-A), encoded by CRv4_Au5_s1_g1496_t1.
- H2O + Melibiose C12H22O11 => D-Galactose + D-Glucose in the chloroplast. Melibiose galactohydrolase (glc-B) (EC 3.2.1.22), encoded by CRv4_Au5_s1_g1496_t1.
- H2O + Raffinose => D-Galactose + Sucrose in the chloroplast. Raffinose galactohydrolase (EC 3.2.1.22), encoded by CRv4_Au5_s1_g1496_t1.
- H2O + Sucrose => Alpha-D-glucose + Beta-D-fructose in the chloroplast. Sucrose glucohydrolase (glc-A) (EC 3.2.1.20, 3.2.1.26, 3.2.1.48), encoded by CRv4_Au5_s3_g11038_t1 or CRv4_Au5_s9_g15783_t1.
- H2O + Sucrose => Beta-D-fructose + D-Glucose in the chloroplast. Sucrose glucohydrolase (glc-B), encoded by CRv4_Au5_s3_g11038_t1 or CRv4_Au5_s9_g15783_t1.
- H2O + Stachyose => Beta-D-fructose + Manninotriose in the chloroplast. Stachyose fructohydrolase, encoded by CRv4_Au5_s12_g2840_t1.
- H2O + Manninotriose => D-Galactose + Melibiose C12H22O11 in the chloroplast. Manninotriose galactohydrolase (EC 3.2.1.22), encoded by CRv4_Au5_s1_g1496_t1.
- H2O + Stachyose => D-Galactose + Raffinose in the chloroplast. Stachyose galactohydrolase (EC 3.2.1.26, 3.2.1.22), encoded by CRv4_Au5_s1_g1496_t1.
- 1 alpha D Galactosyl myo inositol + Raffinose => Myo-Inositol + Stachyose in the chloroplast. Galactinol---raffinose galactosyltransferase (EC 2.4.1.67), encoded by CRv4_Au5_s16_g6387_t1.

Genes: CRv4_Au5_s12_g2840_t1, CRv4_Au5_s1_g1496_t1, CRv4_Au5_s3_g11038_t1, CRv4_Au5_s9_g15783_t1, CRv4_Au5_s9_g15492_t1, CRv4_Au5_s17_g7691_t1, CRv4_Au5_s2_g8952_t1, CRv4_Au5_s13_g5073_t1, CRv4_Au5_s16_g6387_t1, CRv4_Au5_s10_g101_t1, CRv4_Au5_s2_g9145_t1, CRv4_Au5_s2_g9146_t1, CRv4_Au5_s2_g9195_t1, CRv4_Au5_s8_g15051_t1